1-deoxyxylulose-5-phosphate synthase (1-deoxy-D-xylulose-5-phosphate synthase, dxs, UniProt P77488)

Organism: Escherichia coli K-12
EC: 2.2.1.7
Copies in the complex: 2

Function
Involved in 1-deoxy-D-xylulose-5-phosphate synthase activity. Catalyzes the acyloin condensation reaction between C atoms 2 and 3 of pyruvate and glyceraldehyde 3-phosphate to yield 1-deoxy-D-xylulose-5-phosphate (DXP).

Reactions catalysed
D-Glyceraldehyde 3-phosphate + Hydrogen Ion => Carbon dioxide + 1-Deoxy-D-xylulose 5-phosphate
D-Glyceraldehyde 3-phosphate + Pyruvic acid + Hydrogen Ion => 1-Deoxy-D-xylulose 5-phosphate + Carbon dioxide
D-Glyceraldehyde 3-phosphate <=> 1-Deoxy-D-xylulose 5-phosphate